# C1b-C1c:*-C6a:C5a+N1a-C5a+N1a
KEGG reaction class RC00675 (atom-type changes at the reaction centre, the different atoms and the matched atoms)

[Substrate-product pairs]
- Aminoacetone / L-2-Amino-3-oxobutanoic acid
- 2-Amino-3-oxo-4-phosphonooxybutyrate / 3-Amino-2-oxopropyl phosphate

[Reactions]
- Aminoacetone + CO2 <=> L-2-Amino-3-oxobutanoic acid (R03758)
- 2-Amino-3-oxo-4-phosphonooxybutyrate <=> 3-Amino-2-oxopropyl phosphate + CO2 (R07406)

[Pathways]
- Glycine, serine and threonine metabolism (rn00260)
- Vitamin B6 metabolism (rn00750)
- Metabolic pathways (rn01100)
- Biosynthesis of cofactors (rn01240)

[Orthologs]
- 4-hydroxythreonine-4-phosphate dehydrogenase [EC:1.1.1.262] (K00097)
